Reaction: a fatty acid + glycerol = a monoacylglycerol + H2O
Not balanced or not checked.
Compounds:
- a fatty acid (MNXM1371144; chebi:28868), CO2*, charge -1, SMILES [*]C(=O)[O-]
- glycerol (MNXM89612; chebi:17754), C3H8O3, charge 0, SMILES OCC(O)CO
- a monoacylglycerol (MNXM733608; chebi:17408), C3H5O3*3, charge 0, SMILES [*]OCC(CO[*])O[*]
- H2O (WATER; mnx:WATER), H2O, charge 0, SMILES [H]O[H]

The same reaction in each source database:
- Rhea: a monoacylglycerol + H2O = glycerol + a fatty acid + H(+)

Names: hormone-sensitive lipase
EC numbers: 3.1.1.79 (hormone-sensitive lipase)
Source identifiers: Rhea 15245
MetaNetX MNXR165719
